EC 3.2.1.17: lysozyme (BRENDA) (part 8 of 14)

Variants (continued):
- F34Y (site-directed mutagenesis at the substrate subsite E, the mutant shows a slightly altered product pattern compared to the wild-type enzyme); Alopochen aegyptiaca [Kawamura 2012]
- F34Y/N37G (site-directed mutagenesis at the substrate subsites E/F, the mutant shows a slightly altered product pattern compared to the wild-type enzyme); Alopochen aegyptiaca [Kawamura 2012]
- F34Y/N37G/G71R (site-directed mutagenesis, the mutant shows altered time course data compared to the wild-type enzyme); Alopochen aegyptiaca [Kawamura 2012]
- G10S (cell-lytic activity is strongly reduced); Lactobacillus phage phigaY [Sugahara 2007]
- G253A (cell-lytic activity is similar to wild-type enzyme); Lactobacillus phage phigaY [Sugahara 2007]
- G267A (cell-lytic activity is similar to wild-type enzyme); Lactobacillus phage phigaY [Sugahara 2007]
- G281A (cell-lytic activity is similar to wild-type enzyme); Lactobacillus phage phigaY [Sugahara 2007]
- G292A (cell-lytic activity is similar to wild-type enzyme); Lactobacillus phage phigaY [Sugahara 2007]
- G71R (site-directed mutagenesis, the mutant shows altered time course data compared to the wild-type enzyme); Alopochen aegyptiaca [Kawamura 2012]
- H60R (cell-lytic activity is strongly reduced); Lactobacillus phage phigaY [Sugahara 2007]
- I3C/C54T (reduction leads to destabilization); Tequatrovirus T4 [Dao-pin 1991]
- I3C/C54V (reduction leads to destabilization); Tequatrovirus T4 [Dao-pin 1991]
- K142E (cell-lytic activity is similar to wild-type enzyme); Lactobacillus phage phigaY [Sugahara 2007]
- K142R (cell-lytic activity is similar to wild-type enzyme); Lactobacillus phage phigaY [Sugahara 2007]
- K207A (cell-lytic activity is similar to wild-type enzyme); Lactobacillus phage phigaY [Sugahara 2007]
- K211A (cell-lytic activity is similar to wild-type enzyme); Lactobacillus phage phigaY [Sugahara 2007]
- K25T (cell-lytic activity is similar to wild-type enzyme); Lactobacillus phage phigaY [Sugahara 2007]
- K33A (140% of wild-type lytic activity, 116% of wild-type activity on glycol chitin); Gallus gallus [Goto 2008]
- K33N (130% of wild-type lytic activity, 111% of wild-type activity on glycol chitin); Gallus gallus [Goto 2008]
- K60H/L13D (destabilization); Tequatrovirus T4 [Dao-pin 1991]
- K83H/A112D (destabilization); Tequatrovirus T4 [Dao-pin 1991]
- L132P (cell-lytic activity is strongly reduced); Lactobacillus phage phigaY [Sugahara 2007]
- L264A (cell-lytic activity is slightly reduced); Lactobacillus phage phigaY [Sugahara 2007]
- L99A study on denatured state and its stabilization by high pressure. At pH 3.0, the magnitudes of the volume changes of denaturation for L99A, L99G/E108V, A98L, and V149G T4 lysozyme positively correlate with the total cavity volume; Tequatrovirus T4 [Ando 2008]
- L99G/E108V study on denatured state and its stabilization by high pressure. At pH 3.0, the magnitudes of the volume changes of denaturation for L99A, L99G/E108V, A98L, and V149G T4 lysozyme positively correlate with the total cavity volume; Tequatrovirus T4 [Ando 2008]
- M1I (cell-lytic activity is reduced); Lactobacillus phage phigaY [Sugahara 2007]
- M1K (cell-lytic activity is reduced); Lactobacillus phage phigaY [Sugahara 2007]
- N103D (increased structural flexibility and surface functional properties); Gallus gallus [Kato 1992]
- N106D (increased structural flexibility and surface functional properties); Gallus gallus [Kato 1992]
- N144E (increased stability); Tequatrovirus T4 [Dao-pin 1991]
- N37G (site-directed mutagenesis at the substrate subsite F, the mutant shows a slightly altered product pattern compared to the wild-type enzyme); Alopochen aegyptiaca [Kawamura 2012]
- N44Q/N47Q/N49Q/N103Q (mutant construcuted for study of charge heterogeneity caused by asparaginyl deamidation. Residues Asn 44, 47, 49, and 68 are the deamidation sites); Canis lupus familiaris [Nonaka 2008]
- N44Q/N47Q/N49Q/N68Q (mutant construcuted for study of charge heterogeneity caused by asparaginyl deamidation. Residues Asn 44, 47, 49, and 68 are the deamidation sites); Canis lupus familiaris [Nonaka 2008]
- N44Q/N47Q/N49Q/N68Q/N103Q (mutant construcuted for study of charge heterogeneity caused by asparaginyl deamidation. Residues Asn 44, 47, 49, and 68 are the deamidation sites. Decrease in lytic activity by a factor 20 compared with wild-type); Canis lupus familiaris [Nonaka 2008]
- N44Q/N47Q/N68Q/N103Q (mutant construcuted for study of charge heterogeneity caused by asparaginyl deamidation. Residues Asn 44, 47, 49, and 68 are the deamidation sites); Canis lupus familiaris [Nonaka 2008]
- N44QN49Q/N68Q/N103Q (mutant construcuted for study of charge heterogeneity caused by asparaginyl deamidation. Residues Asn 44, 47, 49, and 68 are the deamidation sites); Canis lupus familiaris [Nonaka 2008]
- N46D/S106V/T107A (site-directed mutagenesis of isozyme MdL2, the mutant pKas are increased compared to the wild-type pKas); Musca domestica [Cancado 2010]
- N47Q/N49Q/N68Q/N103Q (mutant construcuted for study of charge heterogeneity caused by asparaginyl deamidation. Residues Asn 44, 47, 49, and 68 are the deamidation sites); Canis lupus familiaris [Nonaka 2008]
- N67K (cell-lytic activity is similar to wild-type enzyme); Lactobacillus phage phigaY [Sugahara 2007]
- P212A (cell-lytic activity is similar to wild-type enzyme); Lactobacillus phage phigaY [Sugahara 2007]
- P216A (cell-lytic activity is similar to wild-type enzyme); Lactobacillus phage phigaY [Sugahara 2007]
- Q123E (increased stability); Tequatrovirus T4 [Dao-pin 1991]
- Q86D (decreased lytic activity at 1 mM CaCl2); Homo sapiens [Kuroki 1998]
- Q86D/A92D (decreased lytic activity at 1 mM CaCl2, but increased activity at 10 mM CaCl2); Homo sapiens [Kuroki 1998]
- R101D/R115H (the charge engineered variant's two mutated amino acids exhibit stabilizing interactions with adjacent native residues, the mutant shows severalfold increased activity compared to the wild-type enzyme, the mutations cause no gross structural perturbations or loss of stability, but dramatically expand the negative electrostatic potential that, in the wild-type enzyme, is restricted to a small region near the catalytic residues. Reduction in the overall strength of the engineered enzyme's electrostatic potential field, the specific nature of this remodeled field underlies the variants reduced susceptibility to inhibition by anionic biopolymers, overview. The double mutant lyses bacteria effectively at alginate, mucin and DNA concentrations that inactivate wild-type enzyme. The mutations does not substantially impair the enzymes Vmax or Km, has no effect on its in vitro anti-pseudomonal activity, and does not reduce lytic function); Homo sapiens [Gill 2011]
- R109L (cell-lytic activity is similar to wild-type enzyme); Lactobacillus phage phigaY [Sugahara 2007]
- R114A (decrease in activity toward substrate glycol chitin to 80.5%. Reduction of binding free enrgies of E-F sites and the rate constant of transglycosylation for substrate GlcNAcbeta(1-4)GlcNAcbeta(1-4)GlcNAcbeta(1-4)GlcNAcbeta(1-4)GlcNAcbeta is about 50% of wild-type. Structural changes induced by the mutation are extended to aromatic side chains of F34 and W123); Gallus gallus [Kawamura 2008a]
- R114H (decrease in activity toward substrate glycol chitin to 79%. Reduction of binding free enrgies of E-F sites and the rate constant of transglycosylation for substrate GlcNAcbeta(1-4)GlcNAcbeta(1-4)GlcNAcbeta(1-4)GlcNAcbeta(1-4)GlcNAcbeta. Structural changes induced by the mutation are extended to aromatic side chains of F34 and W123); Gallus gallus [Kawamura 2008a]
- R114L (no decrease in activity toward substrate glycol chitin. Reduction of binding free enrgies of E-F sites and the rate constant of transglycosylation for substrate GlcNAcbeta(1-4)GlcNAcbeta(1-4)GlcNAcbeta(1-4)GlcNAcbeta(1-4)GlcNAcbeta); Gallus gallus [Kawamura 2008a]
- R21T/G49N (better emulsifying properties); Gallus gallus [Shu 1998]
- R251A (cell-lytic activity is slightly reduced); Lactobacillus phage phigaY [Sugahara 2007]
- review about engineering of human lysozyme; Homo sapiens [Kikuchi 1994]
- S90H/Q122D (destabilization); Tequatrovirus T4 [Dao-pin 1991]
- T115E (increased stability); Tequatrovirus T4 [Dao-pin 1991]
- V124M (cell-lytic activity is slightly reduced); Lactobacillus phage phigaY [Sugahara 2007]
- V149G study on denatured state and its stabilization by high pressure. At pH 3.0, the magnitudes of the volume changes of denaturation for L99A, L99G/E108V, A98L, and V149G T4 lysozyme positively correlate with the total cavity volume; Tequatrovirus T4 [Ando 2008]
- V79F (cell-lytic activity is similar to wild-type enzyme); Lactobacillus phage phigaY [Sugahara 2007]
- W108GA (site-directed mutagenesis); Gallus gallus [Sziegat 2012]
- W109Q (the mutant has 55% lytic activity and 64% chitinase activity compared to the wild type enzyme); Homo sapiens [Matano 2015]
- W111GA (site-directed mutagenesis); Gallus gallus [Sziegat 2012]
- W123G (site-directed mutagenesis); Gallus gallus [Sziegat 2012]
- W284A (cell-lytic activity is strongly reduced); Lactobacillus phage phigaY [Sugahara 2007]
- W284G (cell-lytic activity is strongly reduced); Lactobacillus phage phigaY [Sugahara 2007]
- W28GA (site-directed mutagenesis); Gallus gallus [Sziegat 2012]
- W62GA (site-directed mutagenesis); Gallus gallus [Sziegat 2012]
- Y272A (cell-lytic activity is strongly reduced); Lactobacillus phage phigaY [Sugahara 2007]
- Y61H (cell-lytic activity is stronly reduced); Lactobacillus phage phigaY [Sugahara 2007]
- Y63Q (the mutant has 24% lytic activity and no chitinase activity compared to the wild type enzyme); Homo sapiens [Matano 2015]

Subunits:
- Fourier transform infrared spectroscopy reveals that alpha-helix and beta-sheet are the major secondary structures for lysozyme; Gallus gallus [Dang 2013]
- peptide mass fingerprinting of recombinant enzymes, overview; Homo sapiens [Yang 2011]
- quantitative characterization of the kinetic mechanism of tertiary and secondary structural evolution of hen egg white lysozyme at the early stages of its fibrillation using the new 2D simulation-aided deep UV resonance Raman spectroscopy; Gallus gallus [Shashilov 2008]
- secondary structure of lysozyme, free and bound to gold nanorods, no significant change in the secondary structure occurs upon binding, overview; Gallus gallus [Moghadam 2011]
- secondary structure of lysozyme, overview; Gallus gallus [Moghadam 2012]
- structure analysis of MdL1 and MdL2, overview. Residues S106-T107 delimit a polar pocket around E32, as catalytic acid/base, and N46 contributes to the positioning of D50, as catalytic nucleophile; Musca domestica [Cancado 2010]
- structure homology modeling, overview; Salmo salar [Kyomuhendo 2010]
- the enzyme contains an N-terminal signal peptide sequence (residues 1-15) followed by a c-type lysozyme/alpha-lactalbumin domain (residues 16-142). Residues C21 and C141, C45 and C129, C79 and C94, and C90 and 108 are predicted to form disulfide bonds; Scophthalmus maximus [Yu 2013]
- the enzyme shows no dimerization like the enzyme of bivalve Venerupis philippinarum due to the lack of residue Lys108 responsible of dimerization in the other organism; Meretrix lusoria [Kuwano 2013]
- the mechanism driving the aggregation process of lysozyme at physiological pH is nucleation, conformational changes of the secondary and tertiary structures accompanying the early stages of the lysozyme aggregation process, overview; Gallus gallus [Navarra 2013]
- three-dimensional homology model of the enzyme, overview; Haliotis discus discus [Bathige 2013]
- three-dimensional structure comparison, overview; Ruditapes philippinarum [Ding 2014]
- x * 12000, SDS-PAGE; Saxidomus purpurata, Liolophura japonica, Omphalius pfeifferi, Monodonta labio [Miyauchi 2006, Miyauchi 2007]
- x * 12300, about, sequence calculation; Haliotis discus discus [Bathige 2013]
- x * 13400, SDS-PAGE; Ruditapes philippinarum [Kim 2012]
- x * 13800, calculated; Musca domestica [Ren 2009]
- x * 14000, SDS-PAGE; Gallus gallus [Wu 2019]
- x * 14000, about, SDS-PAGE; Ginglymostoma cirratum [Hinds Vaughan 2013]
- x * 14300, calculated from amino acid sequence; Apostichopus japonicus, Gallus gallus [Li 2018, Wu 2019, Guan 2019, Sheng 2016]
- x * 14400, SDS-PAGE; Helicoverpa zea [Liu 2004]
- x * 14400, calculated from amino acid sequence; Gallus gallus [Yang 2019]
- x * 14500, SDS-PAGE; Canis lupus familiaris [Koshiba 1999]
- x * 14672, calculated; Homo sapiens [Xiong 2008]
- x * 14679, recombinant enzyme, MALDI-TOF mass spectrometry; Homo sapiens [Wu 2015]
- x * 14679.14, mass spectrometry; Homo sapiens [Yang 2011]
- x * 14700, recombinant enzyme, SDS-PAGE; Homo sapiens [Wu 2015]
- x * 14745, calculated from sequence; Bufo gargarizans andrewsi [Zhao 2006]
- x * 14860, calculated, mature protein; Anopheles gambiae [Paskewitz 2008]
- x * 15000, SDS-PAGE; Bufo gargarizans andrewsi, Bos taurus, Anas platyrhynchos, Bemisia tabaci [Zhao 2006, Barros 2013, Langley 2017, Wang 2018]
- x * 15100, calculated; Rhodnius prolixus [Ursic-Bedoya 2008]
- x * 15600, calculated and SDS-PAGE of recombinant protein; Helicoverpa armigera [Zhang 2009]
- x * 15700, recombinant His-tagged enzyme, SDS-PAGE; Scophthalmus maximus [Yu 2013]
- x * 15800, SDS-PAGE; Bacillus sp. (in: Bacteria) [Ye 2008, Yan 2008]
- x * 15800, calculated; Rhodnius prolixus [Ursic-Bedoya 2008]
- x * 15880, calculated, mature protein; Anopheles gambiae [Paskewitz 2008]
- x * 16000 + x * 28000 + x * 44000, SDS-PAGE, recombinant isoform mlDL-Ds3 forms stable oligomeric complexes; Hirudo medicinalis [Kurdyumov 2015]
- x * 16320, calculated, x * 16000, SDS-PAGE; Penaeus monodon [Xing 2008]
- x * 16464, matrix-assisted laser desorption ionization time-of-flight mass spectrometry; Bacillus sp. (in: Bacteria) [Ye 2008]
- x * 17460, sequence calculation; Ruditapes philippinarum [Ding 2014]
- x * 18070, calculated from amino acid sequence; Penaeus penicillatus [Cai 2019]
- x * 18200, calculated from amino acid sequence; Cristaria plicata [Dai 2015]
- x * 20010, calculated from sequence; Azumapecten farreri [Zhao 2007]
- x * 20884, SELDI-TOF; Pseudomonas phage phiKMV [Lavigne 2004]
- x * 21000, SDS-PAGE, x * 21200, about, sequence calculation; Physella acuta [Guo 2014]
- x * 21300, calculated from sequence; Larimichthys crocea [Zheng 2006]
- x * 21508, sequence calculation; Homo sapiens [Huang 2011]
- x * 22000, SDS-PAGE; Brassica oleracea [Manikandan 2015]
- x * 22000, calculated from amino acid sequence; Brassica oleracea [Manikandan 2015]
- x * 28000, recombinant enzyme, SDS-PAGE; Ictalurus punctatus [Pridgeon 2013]
- x * 32200, Thioredoxin-His-S-tagged enzyme, SDS-PAGE; Apostichopus japonicus [Li 2018]
- x * 33000, SDS-PAGE, x * 33141, calculated; Thermus virus IN93 [Matsushita 2008]
- x * 38800, SDS-PAGE; Clostridium phage phi3626 [Zimmer 2002]
- x * 55000, SDS-PAGE; Streptococcus pneumoniae [Garcia 1999]
- x * 57100, sequence calculation; Lactococcus lactis [Huard 2003]
- x * 65000, SDS-PAGE; Gallus gallus [Tegl 2016]
- dimer (2 * 30000, SDS-PAGE); Pseudomonas aeruginosa [Wang 1997]
- dimer (formation of covalent bonds between lysozyme molecules by zero-length cross-linking. Approximately one-third of the total lysozyme becomes cross-linked. The enzymatic activity of cross-linked lysozyme dimer is the same as monomer. The activity of lysozyme dimer remains constant up to 10 min at 80°C. Lysozyme possess a compact structure in the dimer form); Gallus gallus [Yaghoubi 2007]
- monomer; Gallus gallus [Ernest 2014]
- monomer (1 * 14000, lysozymes A and B, SDS-PAGE, 1 * 13382, lysozyme A, sequence calculation 1 * 13376, lysozyme A, mass spectrometry, 1 * 13363, lysozyme B, mass spectrometry); Meretrix lusoria [Kuwano 2013]
- monomer (1 * 15700, SDS-PAGE); Schistocerca gregaria [Elmogy 2015]
- monomer (1 * 16000, SDS-PAGE); Heliothis virescens [Lockey 1996]
- monomer (1 * 18700); Tequatrovirus T4 [Wang 2011]
- monomer (1 * 41000, SDS-PAGE); Clostridium acetobutylicum [Croux 1992]
- monomer (CHIT24, 1 * 24000, SDS-PAGE); Medicago sativa [Minic 1998]
- monomer (CHIT36, SDS-PAGE); Medicago sativa [Minic 1998]
- monomer (FII, 1 * 32000, SDS-PAGE); Pseudomonas aeruginosa [Wang 1997]
- monomer 4 isoforms, 1 * 14100-15000, SDS-PAGE; Bos taurus [Moss 1997]
- x * 17771.5, two potential forms of enzyme: 17771.5 Da and 17861 Da, MALDI-MS; Crassostrea virginica [Xue 2004]
- x * 17861, MALDI-MS; Crassostrea virginica [Xue 2004]
- x * 18400, SDS-PAGE; Crassostrea virginica [Xue 2004]

References:
[Dao-pin 1991] Dao-pin, S.; Sauer, U.; Nicholson, H.; Matthews, B.W. Contributions of engineered surface salt bridges to the stability of T4 lysozyme determined by directed mutagenesis (1991), Biochemistry, 30, 7142-7153.
[Lockey 1996] Lockey, T.D.; Ourth, D.D. Purification and characterization of lysozyme from hemolymph of Heliothis virescens larvae (1996), Biochem. Biophys. Res. Commun., 220, 502-508.
[Garcia 1999] Garcia, P.; Gonzalez, M.P.; Garcia, E.; Garcia, J.L.; Lopez, R. The molecular characterization of the first autolytic lysozyme of Streptococcus pneumonia reveals evolutionary mobile domains (1999), Mol. Microbiol., 33, 128-138.
[Shu 1998] Shu, Y.; Maki, S.; Nakamura, S.; Kato, A. Double-glycosylated lysozyme at positions 19 and 49 constructed by genetic modification and its surface functional properties (1998), J. Agric. Food Chem., 46, 2433-2438.
[Wang 1997] Wang, S.L.; Chang, W.T. Purification and characterization of two bifunctional chitinases/lysozymes extracellulary produced by Pseudomonas aeruginosa K-187 in a shrimp and crab shell powder medium (1997), Appl. Environ. Microbiol., 63, 380-386.
[Minic 1998] Minic, Z.; Brown, S.; De Kouchkovsky, Y.; Schultze, M.; Staehelin, C. Purification and characterization of a novel chitinase-lysozyme, of another chitinase, both hydrolysing Rhizobium meliloti Nod factors, and of a pathogenesis-related protein from Medicago sativa roots (1998), Biochem. J., 332, 329-335.
[Koshiba 1999] Koshiba, T.; Hayashi, T.; Miwako, I.; Kumagai, I.; Ikura, T.; Kawano, K.; Nitta, K.; Kuwajima, K. Expression of a synthetic gene encoding canine milk lysozyme in Escherichia coli and characterization of the expressed protein (1999), Protein Eng., 12, 429-435.
[Kuroki 1998] Kuroki, R.; Yutani, K. Structural and thermodynamic responses of mutations at a Ca2+ binding site engineered into human lysozyme (1998), J. Biol. Chem., 273, 34310-34315.
[Croux 1992] Croux, C.; Canard, B.; Goma, G.; Sucaille, P. Purification and characterization of an extracellular muramidase of Clostridium acetobutylicum ATCC 824 that acts on non-N-acetylated peptidoglycan (1992), Appl. Environ. Microbiol., 58, 1075-1081.
[Moss 1997] Moss, J.M.; Van Damme, M.P.I.; Murphy, W.H.; Stanton, P.G.; Thomas, P.; Preston, B.N. Purification, characterization, and biosynthesis of bovine cartilage lysozyme isoforms (1997), Arch. Biochem. Biophys., 339, 172-182.
[Kikuchi 1994] Kikuchi, M.; Ikehara, M. From genesis to function of proteins: investigation of general principles by engineering human lysozyme (1994), Protein Eng., 7, 735-742.
[Kato 1992] Kato, A.; Tanimoto, S.; Muraki, Y.; Kobayashi, K.; Kumagai, I. Structural and functional properties of hen egg-white lysozyme deamidated by protein engineering (1992), Biosci. Biotechnol. Biochem., 56, 1424-1428.
[Zimmer 2002] Zimmer, M.; Vukov, N.; Scherer, S.; Loessner, M.J. The murein hydrolase of the bacteriophage phi3626 dual lysis system is active against all tested Clostridium perfringens strains (2002), Appl. Environ. Microbiol., 68, 5311-5317.
[Huard 2003] Huard, C.; Miranda, G.; Wessner, F.; Bolotin, A.; Hansen, J.; Foster, S.J.; Chapot-Chartier, M.P. Characterization of AcmB, an N-acetylglucosaminidase autolysin from Lactococcus lactis (2003), Microbiology, 149, 695-705.
[Lavigne 2004] Lavigne, R.; Briers, Y.; Hertveldt, K.; Robben, J.; Volckaert, G. Identification and characterization of a highly thermostable bacteriophage lysozyme (2004), Cell. Mol. Life Sci., 61, 2753-2759.
[Xue 2004] Xue, Q.; Schey, K.L.; Volety, A.K.; Chu, F.E.; La Peyre, J.F. Purification and characterization of lysozyme from plasma of the eastern oyster (Crassostrea irginica) (2004), Comp. Biochem. Physiol. B, 139B, 11-25.
[Zhao 2006] Zhao, Y.; Jin, Y.; Lee, W.H.; Zhang, Y. Purification of a lysozyme from skin secretions of Bufo andrewsi (2006), Comp. Biochem. Physiol. C, 142, 46-52.
[Liu 2004] Liu, F.; Cui, L.; Cox-Foster, D.; Felton, G.W. Characterization of a salivary lysozyme in larval Helicoverpa zea (2004), J. Chem. Ecol., 30, 2439-2457.
[Ye 2008] Ye, J.; Wang, C.; Chen, X.; Guo, S.; Sun, M. Marine lysozyme from a marine bacterium that inhibits angiogenesis and tumor growth (2008), Appl. Microbiol. Biotechnol., 77, 1261-1267.
[Zheng 2006] Zheng, Q.; Gong, T.; Sun, X.; Zhang, Z.R. Synthesis, characterization and in vitro evaluation of triptolide-lysozyme conjugate for renal targeting delivery of triptolide (2006), Arch. Pharm. Res., 29, 1164-1170.
[Miyauchi 2006] Miyauchi, K.; Matsumiya, M.; Mochizuki, A. Purification and characterization of lysozyme from purple washington clam Saxidomus purpuratus (2006), Fish. Sci., 72, 1300-1305.
[Miyauchi 2007] Miyauchi, K.; Tsubuku, N.; Matsumiya, M.; Mochizuki, A. Characterization of lysozymes from three shellfish (2007), Fish. Sci., 73, 1404-1406.
[Yan 2008] Yan, C.L.; Ding, B.X.; Lan, X.M.; Guo, S.B.; Xie, Y.Y.; Wang, C.B. The toxicity study on marine low-temperature lysozyme (2008), Food Chem. Toxicol., 46, 604-609.
[Sugahara 2007] Sugahara, K.; Yokoi, K.J.; Nakamura, Y.; Nishino, T.; Yamakawa, A.; Taketo, A.; Kodaira, K. Mutational and biochemical analyses of the endolysin Lys(gaY) encoded by the Lactobacillus gasseri JCM 1131T phage phi gaY (2007), Gene, 404, 41-52.
[Yaghoubi 2007] Yaghoubi, H.; Khajeh, K.; Hosseinkhani, S.; Ranjbar, B.; Naderi-Manesh, H. Application of zero-length cross-linking to form lysozyme, horseradish peroxidase and lysozyme-peroxidase dimers: Activity and stability (2007), Int. J. Biol. Macromol., 41, 624-630.
[Shashilov 2008] Shashilov, V.A.; Lednev, I.K. 2D Correlation deep UV resonance Raman spectroscopy of early events of lysozyme fibrillation: kinetic mechanism and potential interpretation pitfalls (2008), J. Am. Chem. Soc., 130, 309-317.
[Zhao 2007] Zhao, J.; Song, L.; Li, C.; Zou, H.; Ni, D.; Wang, W.; Xu, W. Molecular cloning of an invertebrate goose-type lysozyme gene from Chlamys farreri, and lytic activity of the recombinant protein (2007), Mol. Immunol., 44, 1198-1208.
[Zhang 2009] Zhang, Y.; Huang, J.; Zhou, B.; Zhang, C.; Liu, W.; Miao, X.; Huang, Y. Up-regulation of lysozyme gene expression during metamorphosis and immune challenge of the cotton bollworm, Helicoverpa armigera (2009), Arch. Insect Biochem. Physiol., 70, 18-29.
[Matsushita 2008] Matsushita, I.; Yanase, H. A novel thermophilic lysozyme from bacteriophage phiIN93 (2008), Biochem. Biophys. Res. Commun., 377, 89-92.
[Ando 2008] Ando, N.; Barstow, B.; Baase, W.A.; Fields, A.; Matthews, B.W.; Gruner, S.M. Structural and thermodynamic characterization of T4 lysozyme mutants and the contribution of internal cavities to pressure denaturation (2008), Biochemistry, 47, 11097-11109.
[Kawamura 2008a] Kawamura, S.; Chijiiwa, Y.; Minematsu, T.; Fukamizo, T.; Varum, K.M.; Torikata, T. The role of Arg114 at subsites E and F in reactions catalyzed by hen egg-white lysozyme (2008), Biosci. Biotechnol. Biochem., 72, 823-832.
[Xiong 2008] Xiong, R.; Chen, J.; Chen, J. Secreted expression of human lysozyme in the yeast Pichia pastoris under the direction of the signal peptide from human serum albumin (2008), Biotechnol. Appl. Biochem., 51, 129-134.
[Paskewitz 2008] Paskewitz, S.M.; Li, B.; Kajla, M.K. Cloning and molecular characterization of two invertebrate-type lysozymes from Anopheles gambiae (2008), Insect Mol. Biol., 17, 217-225.
[Goto 2008] Goto, T.; Ohkuri, T.; Shioi, S.; Abe, Y.; Imoto, T.; Ueda, T. Crystal structures of K33 mutant hen lysozymes with enhanced activities (2008), J. Biochem., 144, 619-623.
[Ren 2009] Ren, Q.; Zhao, X.; Wang, J. Molecular characterization and expression analysis of a chicken-type lysozyme gene from housefly (Musca domestica) (2009), J. Genet. Genomics, 36, 7-16.
[Ursic-Bedoya 2008] Ursic-Bedoya, R.J.; Nazzari, H.; Cooper, D.; Triana, O.; Wolff, M.; Lowenberger, C. Identification and characterization of two novel lysozymes from Rhodnius prolixus, a vector of Chagas disease (2008), J. Insect Physiol., 54, 593-603.
[Xing 2008] Xing, Y.; Feng-Ying, G.; Qing-Mei, Z.; Jun-Jie, B.; Huan, W.; Hai-Hua, L.; Qing, J. Cloning and characterization of the tiger shrimp lysozyme (2008), Mol. Biol. Rep., 36, 1239-1246.
[Nonaka 2008] Nonaka, Y.; Aizawa, T.; Akieda, D.; Yasui, M.; Watanabe, M.; Watanabe, N.; Tanaka, I.; Kamiya, M.; Mizuguchi, M.; Demura, M.; Kawano, K. Spontaneous asparaginyl deamidation of canine milk lysozyme under mild conditions (2008), Proteins, 72, 313-322.
[Cancado 2010] Cancado, F.C.; Barbosa, J.A.; Marana, S.R. Role of the triad N46, S106 and T107 and the surface charges in the determination of the acidic pH optimum of digestive lysozymes from Musca domestica (2010), Comp. Biochem. Physiol. B, 155, 387-395.
[Kyomuhendo 2010] Kyomuhendo, P.; Myrnes, B.; Brandsdal, B.O.; Smalas, A.O.; Nilsen, I.W.; Helland, R. Thermodynamics and structure of a salmon cold active goose-type lysozyme (2010), Comp. Biochem. Physiol. B, 156, 254-263.
[Moghadam 2011] Moghadam, T.T.; Ranjbar, B.; Khajeh, K.; Etezad, S.M.; Khalifeh, K.; Ganjalikhany, M.R. Interaction of lysozyme with gold nanorods: conformation and activity investigations (2011), Int. J. Biol. Macromol., 49, 629-636.
[Huang 2011] Huang, P.; Li, W.S.; Xie, J.; Yang, X.M.; Jiang, D.K.; Jiang, S.; Yu, L. Characterization and expression of HLysG2, a basic goose-type lysozyme from the human eye and testis (2011), Mol. Immunol., 48, 524-531.
[Gill 2011] Gill, A.; Scanlon, T.C.; Osipovitch, D.C.; Madden, D.R.; Griswold, K.E. Crystal structure of a charge engineered human lysozyme having enhanced bactericidal activity (2011), PLoS ONE, 6, e16788.
[Yang 2011] Yang, B.; Wang, J.; Tang, B.; Liu, Y.; Guo, C.; Yang, P.; Yu, T.; Li, R.; Zhao, J.; Zhang, L.; Dai, Y.; Li, N. Characterization of bioactive recombinant human lysozyme expressed in milk of cloned transgenic cattle (2011), PLoS ONE, 6, e17593.
[Wang 2011] Wang, N.; Wang, Y.; Li, G.; Sun, N.; Liu, D. Expression, characterization, and antimicrobial ability of T4 lysozyme from methylotrophic yeast Hansenula polymorpha A16 (2011), Sci. China Life Sci., 54, 520-526.
[Dang 2013] Dang, L.P.; Fang, W.Z.; Li, Y.; Wang, Q.; Xiao, H.Z.; Wang, Z.Z. Ionic liquid-induced structural and activity changes in hen egg white lysozyme (2013), Appl. Biochem. Biotechnol., 169, 290-300.
[Ernest 2014] Ernest, V.; Gajalakshmi, S.; Mukherjee, A.; Chandrasekaran, N. Enhanced activity of lysozyme-AgNP conjugate with synergic antibacterial effect without damaging the catalytic site of lysozyme (2014), Artif. Cells Nanomed. Biotechnol., 42, 336-343.
[Sziegat 2012] Sziegat, F.; Silvers, R.; Haehnke, M.; Jensen, M.R.; Blackledge, M.; Wirmer-Bartoschek, J.; Schwalbe, H. Disentangling the coil: modulation of conformational and dynamic properties by site-directed mutation in the non-native state of hen egg white lysozyme (2012), Biochemistry, 51, 3361-3372.
[Navarra 2013] Navarra, G.; Troia, F.; Militello, V.; Leone, M. Characterization of the nucleation process of lysozyme at physiological pH: primary but not sole process (2013), Biophys. Chem., 177-178, 24-33.
[Barros 2013] Barros, G.O.; Ballen, M.A.; Woodard, S.L.; Wilken, L.R.; White, S.G.; Damaj, M.B.; Mirkov, T.E.; Nikolov, Z.L. Recovery of bovine lysozyme from transgenic sugarcane stalks: extraction, membrane filtration, and purification (2013), Bioprocess Biosyst. Eng., 36, 1407-1416.
[Kawamura 2012] Kawamura, S.; Toshima, G.; Chijiiwa, Y.; Torikata, T.; Araki, T. Amino acid sequence of Egyptian goose egg-white lysozyme and effects of amino acid substitution on the enzymatic activity (2012), Biosci. Biotechnol. Biochem., 76, 691-698.
[Kuwano 2013] Kuwano, Y.; Yoneda, K.; Kawaguchi, Y.; Araki, N.; Araki, T. The complete amino acid sequence and enzymatic properties of an i-type lysozyme isolated from the common orient clam (Meretrix lusoria) (2013), Biosci. Biotechnol. Biochem., 77, 2269-2277.
[Bathige 2013] Bathige, S.D.; Umasuthan, N.; Kasthuri, S.R.; Whang, I.; Lim, B.S.; Nam, B.H.; Lee, J. A bifunctional invertebrate-type lysozyme from the disk abalone, Haliotis discus discus: genome organization, transcriptional profiling and biological activities of recombinant protein (2013), Dev. Comp. Immunol., 41, 282-294.
[Ding 2014] Ding, J.; Wang, R.; Yang, F.; Zhao, L.; Qin, Y.; Zhang, G.; Yan, X. Identification and characterization of a novel phage-type like lysozyme from Manila clam, Ruditapes philippinarum (2014), Dev. Comp. Immunol., 47, 81-89.
[Yu 2013] Yu, L.P.; Sun, B.G.; Li, J.; Sun, L. Characterization of a c-type lysozyme of Scophthalmus maximus: expression, activity, and antibacterial effect (2013), Fish Shellfish Immunol., 34, 46-54.
[Pridgeon 2013] Pridgeon, J.W.; Klesius, P.H.; Dominowski, P.J.; Yancey, R.J.; Kievit, M.S. Recombinant goose-type lysozyme in channel catfish: lysozyme activity and efficacy as plasmid DNA immunostimulant against Aeromonas hydrophila infection (2013), Fish Shellfish Immunol., 35, 1309-1319.
[Hinds Vaughan 2013] Hinds Vaughan, N.; Smith, S.L. Isolation and characterization of a c-type lysozyme from the nurse shark (2013), Fish Shellfish Immunol., 35, 1824-1828.
[Guo 2014] Guo, Y.; He, H. Identification and characterization of a goose-type lysozyme from sewage snail Physa acuta (2014), Fish Shellfish Immunol., 39, 321-325.
[Kim 2012] Kim, M.; Park, M.; Jeong, Y. Purification and characterization of lysozyme from filipino venus, Ruditapes philippinarum (2012), Food Sci. Biotechnol., 21, 1463-1468.
[Moghadam 2012] Moghadam, T.T.; Ranjbar, B.; Khajeh, K. Conformation and activity of lysozyme on binding to two types of gold nanorods: a comparative study (2012), Int. J. Biol. Macromol., 51, 91-96.
[Langley 2017] Langley, D.; Crossett, B.; Schofield, P.; Jackson, J.; Zeraati, M.; Maltby, D.; Christie, M.; Burnett, D.; Brink, R.; Goodnow, C.; Christ, D. Structural basis of antigen recognition Crystal structure of duck egg lysozyme (2017), Acta Crystallogr. Sect. D, 73, 910-920 .
[Manikandan 2015] Manikandan, M.; Balasubramaniam, R.; Chun, S.C. A single-step purification of cauliflower lysozyme and its dual role against bacterial and fungal plant pathogens (2015), Appl. Biochem. Biotechnol., 177, 556-566 .
[Kurdyumov 2015] Kurdyumov, A.S.; Manuvera, V.A.; Baskova, I.P.; Lazarev, V.N. A comparison of the enzymatic properties of three recombinant isoforms of thrombolytic and antibacterial protein - Destabilase-Lysozyme from medicinal leech (2015), BMC Biochem., 16, 27 .
[Matano 2015] Matano, M.; Nakajima, K.; Kashiwagi, Y.; Udaka, S.; Maehashi, K. Sweetness characterization of recombinant human lysozyme (2015), Comp. Biochem. Physiol. B, 188, 8-14 .
[Wang 2018] Wang, Z.Z.; Zhan, L.Q.; Chen, X.X. Two types of lysozymes from the whitefly Bemisia tabaci Molecular characterization and functional diversification (2018), Dev. Comp. Immunol., 81, 252-261 .
[Li 2018] Li, C.; Zhao, Y.; Liu, T.; Huang, J.; Zhang, Q.; Liu, B.; Xiao, S.; Wang, H.; Liu, B.; Wang, J.; Cong, L. The distribution and function characterization of the i type lysozyme from Apostichopus japonicus (2018), Fish Shellfish Immunol., 74, 419-425 .
[Cai 2019] Cai, S.; Zhang, Y.; Wu, F.; Wu, R.; Yang, S.; Li, Y.; Xu, Y. Identification and functional characterization of a c-type lysozyme from Fenneropenaeus penicillatus (2019), Fish Shellfish Immunol., 88, 161-169 .
[Wu 2019] Wu, T.; Jiang, Q.; Wu, D.; Hu, Y.; Chen, S.; Ding, T.; Ye, X.; Liu, D.; Chen, J. What is new in lysozyme research and its application in food industry? A review (2019), Food Chem., 274, 698-709 .
[Guan 2019] Guan, Y.F.; Lai, S.Y.; Lin, C.S.; Suen, S.Y.; Wang, M.Y. Purification of lysozyme from chicken egg white using diatom frustules (2019), Food Chem., 286, 483-490 .
[Sheng 2016] Sheng, L.; Wang, J.; Huang, M.; Xu, Q.; Ma, M. The changes of secondary structures and properties of lysozyme along with the egg storage (2016), Int. J. Biol. Macromol., 92, 600-606 .
[Elmogy 2015] Elmogy, M.; Bassal, T.T.; Yousef, H.A.; Dorrah, M.A.; Mohamed, A.A.; Duvic, B. Isolation, characterization, kinetics, and enzymatic and nonenzymatic microbicidal activities of a novel c-type lysozyme from plasma of Schistocerca gregaria (Orthoptera Acrididae) (2015), J. Insect Sci., 15, 57 .
[Dai 2015] Dai, W.; Wu, D.; Zhang, M.; Wen, C.; Xie, Y.; Hu, B.; Jian, S.; Zeng, M.; Tao, Z. Molecular cloning and functional characterization of a novel i-type lysozyme in the freshwater mussel Cristaria plicata (2015), Microbiol. Immunol., 59, 744-755 .
[Wu 2015] Wu, H.; Cao, D.; Liu, T.; Zhao, J.; Hu, X.; Li, N. Purification and characterization of recombinant human lysozyme from eggs of transgenic chickens (2015), PLoS ONE, 10, e0146032 .
[Yang 2019] Yang, T.; Lesnierowski, G. Changes in selected physicochemical properties of lysozyme modified with a new method using microwave field and oxidation (2019), PLoS ONE, 14, e0213021 .
[Tegl 2016] Tegl, G.; Oehlknecht, C.; Vielnascher, R.; Rollett, A.; Hofinger-Horvath, A.; Kosma, P.; Guebitz, G. Cellobiohydrolases produce different oligosaccharides from chitosan (2016), Biomacromolecules, 17, 2284-2292 .